Reaction class: N1x-N1y:*-C1a:C5x+C8y-C5x+C8y
KEGG reaction class RC02842 (atom-type changes at the reaction centre, the different atoms and the matched atoms)

## Substrate-product pairs
* Ansamitocin P-3 / N-Demethylansamitocin P-3

## Reactions
* S-Adenosyl-L-methionine + N-Demethylansamitocin P-3 <=> S-Adenosyl-L-homocysteine + Ansamitocin P-3 (R09856)

## Pathways
* Biosynthesis of ansamycins (rn01051)
* Biosynthesis of secondary metabolites (rn01110)

## Orthologs
* N-methyltransferase [EC:2.1.1.-] (K16038)
